# BCL10
Type: protein
Organism: Homo sapiens
Identifier: O95999
Protein name: B-cell lymphoma/leukemia 10

Curated causal relations that act on it:
CARD11 (Caspase recruitment domain-containing protein 11) up-regulates BCL10 by binding.
  Evidence (PMID 12356734; Homo sapiens): Card11 cooperates with bcl10 in a card domain-dependent manner.;These results implicate card11 in factor- specific activation of nf-kappab

CARD9 (Caspase recruitment domain-containing protein 9) stabilizes BCL10 by binding.
  Evidence (PMID 11053425; Homo sapiens, HEK-293 cell): To identify upstream signaling partners of BCL10, we performed a mammalian two-hybrid analysis and identified CARD9 as a novel CARD-containing protein that interacts selectively with the CARD activation domain of BCL10. When expressed in cells, CARD9 binds to BCL10 and activates NF-kappaB.

ATM (Serine-protein kinase ATM) up-regulates the activity of BCL10 by phosphorylation at Thr91 (ESIRREKtQNFLIQK).
  Evidence (PMID 24732096; Homo sapiens): Upon DNA damage, ATM phosphorylates the residue T91 of BCL10, promoting binding of BCL10 to RNF8 and simultaneously presenting UBC13 to RNF8. When cells were pre-treated with different PIKK inhibitors, the ATM specific inhibitor KU55933 efficiently reduced etoposide induced focus formation of BCL10, whereas pretreatment of cells with NU6027, an ATR specific inhibitor, or NU7026, a DNA-PKcs-specific inhibitor, did not compromise etoposide induced focus formation of BCL10 (XREF_FIG).

IKBKB (Inhibitor of nuclear factor kappa-B kinase subunit beta) up-regulates the activity of BCL10 by phosphorylation at Ser138 (NNLSRSNsDESNFSE), Ser144 (NSDESNFsEKLRAST), Ser141 (SRSNSDEsNFSEKLR), Ser136 (ATNNLSRsNSDESNF), Ser134 (DGATNNLsRSNSDES).
  Evidence (PMID 16818229; Homo sapiens, HEK-293 cell): Here we show that the putative downstream kinase IKKbeta is required for initial CBM complex formation. Further, upon engagement of IKKbeta/Malt1/Bcl10 with Carma1, IKKbeta phosphorylates Bcl10 in the C terminus and thereby interferes with Bcl10/Malt1 association and Bcl10-mediated IKKgamma ubiquitination. Since only mutation of all serines 134, 136, 138, 141, and 144 completely prevented signal-induced Bcl10 phosphorylation, the Bcl10 5×S/A mutant was used to elucidate the effects of C-terminal Bcl10 phosphorylation on downstream signaling.

IKBKG (NF-kappa-B essential modulator) up-regulates the activity of BCL10 by ubiquitination.
  Evidence (PMID 14695475; Homo sapiens, HEK-293 cell): Here we show that Bcl10 targets NEMO for lysine-63-linked ubiquitination. Notably, a mutant form of NEMO that cannot be ubiquitinated inhibited Bcl10-induced NF-κB activation.

RNF8 (E3 ubiquitin-protein ligase RNF8) stabilizes BCL10 by ubiquitination.
  Evidence (PMID 24732096; Homo sapiens): Phosphorylated and ubiquitinated BCL10 is stabilized on the damage sites through binding to and presenting UBC13 to RNF168. We thus concluded that BCL10 is ubiquitinated mainly with K63-linked ubiquitination by RNF8.

ITCH (E3 ubiquitin-protein ligase Itchy homolog) destabilizes BCL10 by ubiquitination.
  Evidence (PMID 15082780; Homo sapiens, JURKAT cell): The HECT domain ubiquitin ligases NEDD4 and Itch promote ubiquitination and degradation of Bcl10, thus downmodulating NF-kappa B activation.